Reaction: Ferrioxamine-B-fe [side 1] + H(+) [side 1] + ADP [side 1] + phosphate [side 1] = Ferrioxamine-B-fe [side 2] + ATP [side 1] + H2O [side 1]
Mass and charge balanced. Transport between compartments.

The same reaction in each source database:
- BiGG: ADP C10H12N5O10P2 [cytosol] + H+ [cytosol] + Phosphate [cytosol] + Ferrioxamine-B-fe [cytosol] = ATP C10H12N5O13P3 [cytosol] + H2O H2O [cytosol] + Ferrioxamine-B-fe [periplasm]

Names: Ferrioxamine B fe transport via ABC system periplasm

Source identifiers: BiGG FEROXBFEabcpp
MetaNetX MNXR99565
